MNXR119825: 1-acylglycerol-3-phosphate O-acyltransferase

Reaction: 1-octadecanoyl-2-(9Z-octadecenoyl)-sn-glycero-3-phosphate + a soluble [acyl-carrier protein] = O-(S-(9Z)-octadecenoylpantetheine-4'-phosphoryl)-L-serine residue + 1-octadecanoyl-sn-glycero-3-phosphate
Mass and charge balanced.
EC numbers: 2.3.1.51 (1-acylglycerol-3-phosphate O-acyltransferase)

The same reaction in each source database:
- MetaCyc RXN-16077: an oleoyl-[acp] + 1-stearoyl-sn-glycerol 3-phosphate => 1-stearoyl-2-oleoyl-sn-glycerol 3-phosphate + a soluble [acyl-carrier protein]
